SynGO synapse annotation of Ap1s2
GO-CAM causal activity model. Organism: Mus musculus.
Rationale: In figure 4 the authors demonstrate using AP-1 sigma1 KO mice that the number of SVs in the KO following a strong stimulation is dramatically reduced. The stimulation used is 900 AP/10 Hz. At this strength of stimulus, it is generally thought that the endocytosis of SV membranes and associated proteins occur via bulk endocytosis. In figure 5 they use synaptopHlourin to examine the endocytosis and recycling of a specific SV protein, synaptophysin. At weak stimulation (100 APs at 20 Hz ) there is only a slight delay in the internalization of synaptopHlourin as measured by acidification in the σ1B-deficient mice (Figure 5A). They then quantified SV recycling by measuring the rate of the recovery of the synaptopHluorin response after complete depletion of the total recycling SV pool (Figure 5C). They first applied a reference pulse (100 APs/20 Hz). They then applied a strong stimulus that completely depletes SVs (600 APs/50 Hz). Then, using different delay times, a second test pulse (100 APs/20 Hz) was given and the fraction of recovery was calculated as the paired pulse ratio of the two test pulse fluorescence amplitudes (ΔF2/ΔF1). Within the first 10 s after depleting stimulation, only 46.5% of the exocytosed vesicles become re-available for release in σ1B-deficient neurons compared with 94% in the isogenic controls. Moreover, SV reformation was incomplete in σ1B-deficient neurons, reaching only 70% (Figure 5C). These data demonstrate that the reduction in SV numbers determined in the EM images (figure 4) is caused by a defect in SV recycling. However, this is for AP-1 sigma 1.However, the AP-1 complex is an obligate heterotetramer and KO of sigma1 will lead to loss of beta1/mu1.. Experimental description: Mice deficient in the tissue-specific AP-1-σ1B

Annotated activities:
1. activity of Ap1s2 [cell-based assay, electron microscopy, genetically encoded fluorescent electrophysiology assay, knockout: PMID 20203623]
   part of: synaptic vesicle budding from endosome (occurs in hippocampal formation) [PMID 20203623]

Gene products: Ap1s2